Regulon: PadR regulon
Species: Lactococcus lactis subsp. lactis Il1403
Database: RegPrecise 3
Biological process: Phenolic acid stress response
Effector: Ferulic acid; p-Coumaric acid
Regulator family: PadR
Regulator locus tag: L9255
Regulog: PadR - Streptococcaceae
Regulator type: Transcription factor
Regulation mode: repressor
Size: 1 genes in 1 operons
Method: comparative genomics reconstruction; positions are relative to the first gene's start codon

Regulated operons:
- padC. Site: AAACATTTAAAAGCTTAGAAGATT at 4 (score 6.5). Genes: padC (L193734): Phenolic acid decarboxylase (EC 4.1.1.-).
